Pla2g2d (MGI:MGI:1341796)
GO-CAM causal activity model. Organism: Mus musculus.

Annotated activities:
- Pla2g2d has heparan sulfate proteoglycan binding [direct assay: PMID 19564598]
- Pla2g2d has heparin binding [direct assay: PMID 19564598]
- Pla2g2d acts causally upstream of or within CD4-positive, CD25-positive, alpha-beta regulatory T cell differentiation [direct assay: PMID 19564598]
- Pla2g2d acts causally upstream of or within negative regulation of T cell activation [direct assay: PMID 19564598]
- Pla2g2d acts causally upstream of or within negative regulation of T cell proliferation [direct assay: PMID 19564598]